Subunit: IMPDH1
Organism: Homo sapiens

Complexes listed under this subunit:
1. IMPDH1 x2 [PDB; PDB:7rfe, PDB:7rgm, PDB:8u7q, PDB:8u8y, PDB:7rfg, PDB:7rff, PDB:8u7v, PDB:7rfh]